SBML model, repository sybila/biodivine-boolean-models: HCC1954 Breast Cell Line Long-term ErbB Network

Publication: PMID 24970389

Background Despite promising progress in targeted breast cancer therapy, drug resistance remains challenging. The monoclonal antibody drugs trastuzumab and pertuzumab as well as the small molecule inhibitor erlotinib were designed to prevent ErbB-2 and ErbB-1 receptor induced deregulated protein signalling, contributing to tumour progression. The oncogenic potential of ErbB receptors unfolds in case of overexpression or mutations. Dimerisation with other receptors allows to bypass pathway blockades. Our intention is to reconstruct the ErbB network to reveal resistance mechanisms. We used longitudinal proteomic data of ErbB receptors and downstream targets in the ErbB-2 amplified breast cancer cell lines BT474, SKBR3 and HCC1954 treated with erlotinib, trastuzumab or pertuzumab, alone or combined, up to 60 minutes and 30 hours, respectively. In a Boolean modelling approach, signalling networks were reconstructed based on these data in a cell line and time course specific manner, including prior literature knowledge. Finally, we simulated network response to inhibitor combinations to detect signalling nodes reflecting growth inhibition. Results The networks pointed to cell line specific activation patterns of the MAPK and PI3K pathway. In BT474, the PI3K signal route was favoured, while in SKBR3, novel edges highlighted MAPK signalling. In HCC1954, the inferred edges stimulated both pathways. For example, we uncovered feedback loops amplifying PI3K signalling, in line with the known trastuzumab resistance of this cell line. In the perturbation simulations on the short-term networks, we analysed ERK1/2, AKT and p70S6K. The results indicated a pathway specific drug response, driven by the type of growth factor stimulus. HCC1954 revealed an edgetic type of PIK3CA-mutation, contributing to trastuzumab inefficacy. Drug impact on the AKT and ERK1/2 signalling axes is mirrored by effects on RB and RPS6, relating to phenotypic events like cell growth or proliferation. Therefore, we additionally analysed RB and RPS6 in the long-term networks. Conclusions We derived protein interaction models for three breast cancer cell lines. Changes compared to the common reference network hint towards individual characteristics and potential drug resistance mechanisms. Simulation of perturbations were consistent with the experimental data, confirming our combined reverse and forward engineering approach as valuable for drug discovery and personalised medicine.

Compartments: extracellular; cytosol

Species
- erlotinib [extracellular]: symbol S_6; fixed. Drug erlotinib
- pertuzumab [extracellular]: symbol S_17; fixed. Drug pertuzumab
- stimulus [extracellular]: symbol S_21; fixed. Stimulatory node for the models from the paper [1].
- trastuzumab [extracellular]: symbol S_24; fixed. Drug trastuzumab
- GSKa_b [cytosol]: symbol S_1; initial 0; levels 0-1
- ERBB3 [cytosol]: symbol S_2; initial 0; levels 0-1. v-erb-b2 erythroblastic leukemia viral oncogene homolog 3 (avian) Receptor tyrosine-protein kinase erbB-3
- ERBB2 [cytosol]: symbol S_3; initial 0; levels 0-1. v-erb-b2 erythroblastic leukemia viral oncogene homolog 2, neuro/glioblastoma derived oncogene homolog (avian)
- PTEN [cytosol]: symbol S_4; initial 0; levels 0-1. PTEN = phosphatase and tensin homolog UniProt ID: P60484 Gene Name: PTEN Gene ID: 5
- AKT [cytosol]: symbol S_5; initial 0; levels 0-1. v-akt murine thymoma viral oncogene homolog 1 [Homo sap
- CyclinD1 [cytosol]: symbol S_7; initial 0; levels 0-1
- CyclinB1 [cytosol]: symbol S_9; initial 0; levels 0-1. G2/mitotic-specific cyclin-B1 UniProt ID: P14635
- TSC2 [cytosol]: symbol S_10; initial 0; levels 0-1
- p38 [cytosol]: symbol S_11; initial 0; levels 0-1. MAPK11 = mitogen-activated protein kinase 11 UniProt ID: Q15759 Gene Name: MAPK11
- ERBB1 [cytosol]: symbol S_12; initial 0; levels 0-1. Epidermal growth factor receptor
- FOXO1_3a [cytosol]: symbol S_13; initial 0; levels 0-1. FoxO1 mutant 3a UniProt ID: Q12778 Gene Name: FoxO1 Gene ID: 2308
- p53 [cytosol]: symbol S_14; initial 0; levels 0-1. TP53 = tumor protein p53 UniProt ID: P04637 Gene Name: TP53 Gene ID: 7157
- PRAS [cytosol]: symbol S_15; initial 0; levels 0-1. Proline-rich AKT1 substrate 1 UniProt ID: Q96B36
- RPS6 [cytosol]: symbol S_16; initial 0; levels 0-1. 40S ribosomal protein S6 UniProt ID: P62753 Gene Name: RPS6 Gene ID: 6194
- ERK1_2 [cytosol]: symbol S_18; initial 0; levels 0-1. Mitogen-activated protein kinase 3 (ERK1) UniProt ID: P27361 Gene Name: MAPK1 Gene ID: 55
- p70S6K [cytosol]: symbol S_19; initial 0; levels 0-1. Ribosomal protein S6 kinase, 70kDa, polypeptide 1 UniProt ID: P23443
- RB [cytosol]: symbol S_20; initial 0; levels 0-1. Retinoblastoma 1 UniProt ID: P06400 Gene Name: RB1 Gene ID: 5925
- cRAF [cytosol]: symbol S_22; initial 0; levels 0-1. RAF proto-oncogene serine/threonine-protein kinase aka proto-oncogene c-RAF UniProt ID: P04049
- cJUN [cytosol]: symbol S_23; initial 0; levels 0-1. v-jun sarcoma virus 17 oncogene homolog UniProt ID: P05412 Gene Name: JUN Gene ID: 3725

Logical rules
- GSKa_b [cytosol]: level 1 if S_1 = 1 or S_14 = 1; otherwise 0
   inputs: GSKa_b [cytosol] (activates), p53 [cytosol] (activates)
   GSK3a_b self-regulates [1]. p53 activates GSK3a_b [1, 2]
- ERBB3 [cytosol]: level 1 if S_2 = 1 and not (S_6 = 1 or S_17 = 1) or S_16 = 1 and not (S_6 = 1 or S_17 = 1) or S_21 = 1 and not (S_6 = 1 or S_17 = 1); otherwise 0
   inputs: pertuzumab [extracellular] (inhibits), erlotinib [extracellular] (inhibits), RPS6 [cytosol] (activates), ERBB3 [cytosol] (activates), stimulus [extracellular] (activates)
   ERBB3 positively regulates itself [1]. Stimulus positively regulates ERBB3 [1]. RPS6 positively regulates ERBB3 [1]. Erlotinib inhibits ERBB3 [1, 2, 3]. Pertuzumab inhibits ERBB3 [1, 4].
- ERBB2 [cytosol]: level 1 if S_21 = 1 and not (S_24 = 1 or S_6 = 1 or S_17 = 1) or S_3 = 1 and not (S_24 = 1 or S_6 = 1 or S_17 = 1); otherwise 0
   inputs: trastuzumab [extracellular] (inhibits), pertuzumab [extracellular] (inhibits), erlotinib [extracellular] (inhibits), ERBB2 [cytosol] (activates), stimulus [extracellular] (activates)
   ERBB2 positively regulates itself [1]. Stimulus positively regulates ERBB2 [1]. Erlotinib inhibits ERBB2 [1, 2, 3]. Pertuzumab inhibits ERBB2 [1, 4]. Trastuzumab inhibits ERBB2 [1, 4].
- PTEN [cytosol]: level 1 if S_4 = 1 and not (S_1 = 1) or S_22 = 1 and not (S_1 = 1); otherwise 0
   inputs: GSKa_b [cytosol] (inhibits), PTEN [cytosol] (activates), cRAF [cytosol] (activates)
   PTEN positively regulates itself [1]. cRAF activates PTEN [1]. GSK3a_b inhibits PTEN [1, 2].
- AKT [cytosol]: level 1 if S_5 = 1 and not (S_4 = 1) or S_12 = 1 and not (S_4 = 1) or S_3 = 1 and not (S_4 = 1) or S_9 = 1 and not (S_4 = 1) or S_2 = 1 and not (S_4 = 1); otherwise 0
   inputs: CyclinB1 [cytosol] (activates), AKT [cytosol] (activates), ERBB3 [cytosol] (activates), PTEN [cytosol] (inhibits), ERBB2 [cytosol] (activates), ERBB1 [cytosol] (activates)
   AKT positively regulates itself [1]. CyclinB1 positively regulates Akt [1].
- CyclinD1 [cytosol]: level 1 if S_18 = 1 or S_23 = 1 or S_5 = 1 or S_19 = 1 or S_7 = 1; otherwise 0
   inputs: ERK1_2 [cytosol] (activates), CyclinD1 [cytosol] (activates), cJUN [cytosol] (activates), p70S6K [cytosol] (activates), AKT [cytosol] (activates)
   Cyclin D self-regulates [1]. AKT activates CyclinD1 [1, 2, 3].
- CyclinB1 [cytosol]: level 1 if S_9 = 1 and not (S_14 = 1); otherwise 0
   inputs: CyclinB1 [cytosol] (activates), p53 [cytosol] (inhibits)
   Cyclin B1 self-activates [1]. p53 inhibits CyclinB1 [1, 2].
- TSC2 [cytosol]: level 1 if S_20 = 1 and not (S_5 = 1 or S_1 = 1 or S_18 = 1) or S_10 = 1 and not (S_5 = 1 or S_1 = 1 or S_18 = 1); otherwise 0
   inputs: ERK1_2 [cytosol] (inhibits), GSKa_b [cytosol] (inhibits), AKT [cytosol] (inhibits), TSC2 [cytosol] (activates), RB [cytosol] (activates)
   TSC2 positively regulates itself [1]. RB positively regulates TSC2 [1]. GSK3a_b inhibits TSC2 [1, 2].
- p38 [cytosol]: level 1 if S_5 = 1 or S_11 = 1; otherwise 0
   inputs: AKT [cytosol] (activates), p38 [cytosol] (activates)
   p38 positively regulates itself [1]. AKT activates p38 [1, 2]
- ERBB1 [cytosol]: level 1 if S_21 = 1 and not (S_17 = 1 or S_6 = 1) or S_2 = 1 and not (S_17 = 1 or S_6 = 1) or S_23 = 1 and not (S_17 = 1 or S_6 = 1) or S_12 = 1 and not (S_17 = 1 or S_6 = 1); otherwise 0
   inputs: cJUN [cytosol] (activates), pertuzumab [extracellular] (inhibits), erlotinib [extracellular] (inhibits), ERBB3 [cytosol] (activates), stimulus [extracellular] (activates), ERBB1 [cytosol] (activates)
   ERBB1 positively regulates itself [1]. cJUN positively regulates ERBB1 [1]. ErbB3
- FOXO1_3a [cytosol]: level 1 if S_13 = 1 and not (S_5 = 1); otherwise 0
   inputs: AKT [cytosol] (inhibits), FOXO1_3a [cytosol] (activates)
   FoxO1_3a self-regulates [1]. AKT inhibits FoxO1_3a [1, 2, 3].
- p53 [cytosol]: level 1 if S_14 = 1 or S_9 = 1 or S_11 = 1 or S_20 = 1; otherwise 0
   inputs: CyclinB1 [cytosol] (activates), p53 [cytosol] (activates), p38 [cytosol] (activates), RB [cytosol] (activates)
   CyclinB1 activates p53 [1, 2]. p38activates p53 [1, 3].
- PRAS [cytosol]: level 1 if S_15 = 1 and not (S_5 = 1) or S_23 = 1 and not (S_5 = 1); otherwise 0
   inputs: PRAS [cytosol] (activates), cJUN [cytosol] (activates), AKT [cytosol] (inhibits)
   PRAS positively regulates itself [1]. cJUN activates PRAS [1].
- RPS6 [cytosol]: level 1 if S_19 = 1 or S_16 = 1; otherwise 0
   inputs: p70S6K [cytosol] (activates), RPS6 [cytosol] (activates)
   RPS6 activates itself [1]. p70s6k activates RPS6 [1, 2].
- ERK1_2 [cytosol]: level 1 if S_18 = 1 or S_12 = 1 or S_22 = 1; otherwise 0
   inputs: ERK1_2 [cytosol] (activates), cRAF [cytosol] (activates), ERBB1 [cytosol] (activates)
   ERK1_2 positively regulates itself [1]. cRAF positively regulates ERK1_2 [1, 2, 3]. ErbB-1 drives activation of ERK1/2 [1]
- p70S6K [cytosol]: level 1 if S_18 = 1 and not (S_15 = 1 or S_10 = 1) or S_19 = 1 and not (S_15 = 1 or S_10 = 1); otherwise 0
   inputs: ERK1_2 [cytosol] (activates), PRAS [cytosol] (inhibits), p70S6K [cytosol] (activates), TSC2 [cytosol] (inhibits)
   p70s6k regulates itself [1]. ERK1_2 positively regulates p70s6k [1, 2]. PRA
- RB [cytosol]: level 1 if S_20 = 1 and not (S_9 = 1) or S_14 = 1 and not (S_9 = 1); otherwise 0
   inputs: CyclinB1 [cytosol] (inhibits), p53 [cytosol] (activates), RB [cytosol] (activates)
   RB activates itself [1]. p53 activates Rb [1]. CyclinD1 inhib
- cRAF [cytosol]: level 1 if S_12 = 1 and not (S_18 = 1) or S_22 = 1 and not (S_18 = 1) or S_3 = 1 and not (S_18 = 1); otherwise 0
   inputs: ERK1_2 [cytosol] (inhibits), cRAF [cytosol] (activates), ERBB2 [cytosol] (activates), ERBB1 [cytosol] (activates)
   cRAF activates itself [1]. ERBB1 activates cRAF [1, 3, 4]. ERBB2 activates cRAF [1, 3, 4, 5]. ERK1_2 inhibits cRAF [1, 2].
- cJUN [cytosol]: level 1 if S_23 = 1 and not (S_1 = 1); otherwise 0
   inputs: GSKa_b [cytosol] (inhibits), cJUN [cytosol] (activates)
   cJUN activates itself [1]. GSK3a_b inhibits cJUN [1, 2].